MNXR176970: RXN-7629.c

Reaction: caffeoyl-4'-hydroxyphenyllactate + H(+) + O2 + NADPH = NADP(+) + (R)-rosmarinate + H2O
Mass and charge balanced.
Compounds:
- caffeoyl-4'-hydroxyphenyllactate (MNXM10863; metacycM:CPD-6979), C18H15O7, charge -1, SMILES O=C(/C=C/C1=CC(O)=C(O)C=C1)O[C@H](CC1=CC=C(O)C=C1)C(=O)[O-]
- H(+) (MNXM1; mnx:PROTON), H, charge 1, SMILES [H+]
- O2 (MNXM735438; chebi:15379), O2, charge 0, SMILES O=O
- NADPH (MNXM738702; chebi:57783), C21H26N7O17P3, charge -4, SMILES NC(=O)C1=CN([C@@H]2O[C@H](COP(=O)([O-])OP(=O)([O-])OC[C@H]3O[C@@H](N4C=NC5=C4N=CN=C5N)[C@H](OP(=O)([O-])[O-])[C@@H]3O)[C@@H](O)[C@H]2O)C=CC1
- NADP(+) (MNXM5; chebi:58349), C21H25N7O17P3, charge -3, SMILES NC(=O)C1=CC=C[N+]([C@@H]2O[C@H](COP(=O)([O-])OP(=O)([O-])OC[C@H]3O[C@@H](N4C=NC5=C4N=CN=C5N)[C@H](OP(=O)([O-])[O-])[C@@H]3O)[C@@H](O)[C@H]2O)=C1
- (R)-rosmarinate (MNXM731509; chebi:71493), C18H15O8, charge -1, SMILES O=C(/C=C/C1=CC=C(O)C(O)=C1)O[C@H](CC1=CC(O)=C(O)C=C1)C(=O)[O-]
- H2O (WATER; mnx:WATER), H2O, charge 0, SMILES [H]O[H]

The same reaction in each source database:
- ModelSEED rxn24338 (RXN-7629.c): NADPH + O2 + H+ + caffeoyl-4'-hydroxyphenyllactate = H2O + NADP + Rosmarinate
